HUT1 (SGD:S000006165)
GO-CAM causal activity model. Organism: Saccharomyces cerevisiae S288C.

Annotated activities:
- HUT1 has UDP-galactose transmembrane transporter activity [sequence similarity: PMID 11284010]
- HUT1 acts in UDP-galactose transmembrane transport [mutant phenotype: PMID 11284009]
- HUT1 acts in UDP-glucose transmembrane transport [mutant phenotype: PMID 18693752]
Other statements:
- HUT1 (located in endoplasmic reticulum) [high throughput direct assay: PMID 26928762]